Synthesis and mechanisms of gaseous neurotransmitters in the relaxation of penile or other vascular tissues
Gas what: NO is not the only answer to sexual function. G Yetik-Anacak, et al. Br J Pharmacol. 2015 Mar;172(6):1434-1454. PMC4369255, F1

Synthesis and mechanisms of gaseous neurotransmitters in the relaxation of penile or other vascular tissues. Unbold fonts indicate evidence obtained in other vascular tissues rather than the penis. Dashed red lines indicate inhibition, whereas straight lines indicate activation. Endothelial cells (EC) are shown as pink boxes and smooth muscle cells (SMC) are shown as grey boxes. 1: CBS, CSE and MPST synthesize H2S from L-cysteine. (CBS, CSE and MPST are expressed in smooth muscle cells in the penis. MPST can be also expressed in the endothelium of some vascular tissues). 2: eNOS synthesizes NO from L-arginine. 3: CO is synthesized from hemine by constitutive (HO-2 and HO-3) and inducible (HO-1) haem oxygenases. 4: Caveolin interacts and inactivates both eNOS and HO-1. 5: Hsp90 (HSP90) activates eNOS. 6: ROS decreases the availability of NO to act on sGC. 7: NO induces relaxation via inhibition of Rho-kinase (ROCK) signalling in the penile tissue. 8: H2S-induced relaxations are increased in CC precontracted with endothelin, indicating a possible involvement of the RhoA/ROCK pathway in H2S-induced erectile function. 9: Both NO and CO activate sGC to produce cGMP. CO-induced activation of sGC is lower than NO-induced activation of sGC. However, CO favours YC-1-induced haem-independent activation of sGC. 10: H2S inhibits cGMP breakdown by PDE-5. 11: H2S activates KATP and leads to membrane hyperpolarization, which decreases intracellular calcium level via KCa channels and consequently causes relaxation. 12: Testosterone induces relaxation by activating smooth muscle KATP channels in human CC strips. 13: NaHS treatment increases testosterone level in aging rats. 14: Testosterone causes an increase in H2S level. 15: NO activates large conductance KCa (KCa1.1 also known as BKCa) in horse penile resistance arteries. 16: PKG can cause relaxation through activation of MLCP and reduce Ca2+ sensitivity in the penis.

Automatic matches of the figure's words to Homo sapiens gene names (unchecked): MPST, CAT, CBS, RHO
